Pathway figure: Mechanism of metformin in intervertebral disc degeneration
Paper: Metformin prevents the onset and progression of intervertebral disc degeneration: New insights and potential mechanisms (Review). Wenzhi Yang, et al. Int J Mol Med. 2024 Aug;54(2). PMC11232665, F3
Text mining of the figure suggests these Homo sapiens genes: MSC, HMGB1, SNAP29, CGAS

Caption: Potential mechanism of metformin in intervertebral disc degeneration. In MSCs, metformin promotes formation of MVB or amphipathic bodies, induces phosphorylation of SNAP29 and promotes EV release. In the NP, high doses of metformin reduce AMP by inhibiting mitochondrial complex I; low doses of metformin may bind to PEN2, and both pathways activate AMPK thereby enhancing autophagy. Autophagy reduces the expression of p16INK4a, SA-β-gal, p21WAF1 and p-p53 and inhibits senescence; autophagy also inhibits Bax, Caspase and leads to barrier function. In addition, autophagy reduces the activation of cGAS/STING signaling pathway and phosphorylation of P65, thereby reducing COX2 and the inflammatory mediator PGE2. In AFSCs, metformin inhibits extracellular migration of HMGB1 and decreases expression of inflammatory mediators. Figure adapted from Server Medical Art (https://smart.servier.com/). AFSC, anulus fibrosus stem cells; cGAS, cyclic GMP-AMP synthase; COX2, cyclooxygenase-2; EV, extracellular vesicle; HMGB1, high mobility group box 1; MSC, mesenchymal stem cell; NP, nucleus pulposus; PINK, PTEN-induced kinase; SNAP, synaptosome associated protein; STING, stimulator of interferon genes; MVB, multivesicular body; p-, phosphorylated; SA-β-gal, senescence-associated β-galactosidase; WAF1, wild-type p53 activated fragment-1; PGE2, prostaglandin E2
